A drug group

Class:
* Anti-inflammatory
* DG01985  Disease modifying anti-rheumatic drug (DMARD)

The drug group described above: Azathioprine
KEGG drug group DG00743

Members:
* D00238  Azathioprine (JP18/USP/INN)  <JP/US>
* D03033  Azathioprine sodium (USP)  <US>

Comment:
* ATC code: L04AX01
